Candidate Homo sapiens genes, from OCR of the figure and alias matching: PRKAA2, PRKAB1, PRKAA1, PRKAG2, PRKAB2, PRKAG1, SLC2A4, PRKAG3, BCL2A1, SLC2A1, CHPT1

Caption: Interaction between adiponectin and GLUT4 in the adipocytokine signaling pathway. Pathway data ©2017 KEGG. Retrieved December 24, 2017, from http://www.genome.jp/kegg-bin/show_pathway?hsa04920. Screenshot by author
Paper: Relation extraction for biological pathway construction using node2vec. Munui Kim, et al. BMC Bioinformatics. 2018;19(Suppl 8):206. PMC5998757, F2
Pathway figure: Interaction between adiponectin and GLUT4 in the adipocytokine signaling pathway
